Relations between molecules in a Homo sapiens pathway from PathBank.
These relations were computed from reaction records, so a cited paper may support only one of the underlying steps.

- Each of ATP1A1, ATP1A2, ATP1A3, ATP1A4, ATP1B1, ATP1B2, ATP1B3 catalyses a step that precedes the step catalysed by SCN5A, SCNN1A, SCNN1B, SCNN1D, SCNN1G [PMID 1309946, 1325650, 2430951, 2477373, 2559024, 2838329 and 51 more]; SLC12A1 [PMID 2430951, 2477373, 2559024, 2838329, 7629105, 8640224 and 17 more]; SLC12A3 [PMID 2430951, 2477373, 2559024, 2838329, 8528245, 8670281 and 16 more]; SLC12A6 [PMID 2430951, 2477373, 2559024, 2838329, 8663127, 8798450 and 20 more]; SLC1A1 [PMID 2430951, 2477373, 2559024, 2838329, 7521911, 7791878 and 22 more]; SLC38A4 [PMID 1348489, 1376926, 7534987, 8833915, 8954799, 9159180 and 12 more]; SLC3A2 [PMID 1348489, 1376926, 2430951, 2477373, 2559024, 2838329 and 31 more]; SLC6A20 [PMID 2430951, 2477373, 2559024, 2838329, 8798450, 8833915 and 16 more]; SLC7A6 [PMID 2430951, 2477373, 2559024, 2838329, 8798450, 8833915 and 16 more]; SLC7A7 [PMID 2430951, 2477373, 2559024, 2838329, 8798450, 8833915 and 19 more]; SNTA1, SNTB1, SNTB2.
- CLCNKA catalyses a step that precedes the step catalysed by SLC12A1 [PMID 1315307, 1321750, 1379744, 1664410, 1849271, 2155780 and 51 more]; SLC12A3 [PMID 1315307, 1321750, 1379744, 1664410, 1849271, 2155780 and 51 more]; SLC6A20.
- CLIC2 catalyses a step that precedes the step catalysed by SLC12A1, SLC12A3, SLC6A20.
- FXYD2 catalyses a step that precedes the step catalysed by SCN5A, SCNN1A, SCNN1B, SCNN1D, SCNN1G [PMID 1309946, 1325650, 2430951, 2477373, 2559024, 2838329 and 51 more]; SLC12A1 [PMID 2430951, 2477373, 2559024, 2838329, 7629105, 8640224 and 11 more]; SLC12A3 [PMID 2430951, 2477373, 2559024, 2838329, 8528245, 8798450 and 11 more]; SLC12A6 [PMID 2430951, 2477373, 2559024, 2838329, 8663127, 8798450 and 13 more]; SLC1A1 [PMID 2430951, 2477373, 2559024, 2838329, 7521911, 7791878 and 18 more]; SLC38A4, SNTA1, SNTB1, SNTB2; SLC3A2, SLC7A7 [PMID 2430951, 2477373, 2559024, 2838329, 8798450, 8918259 and 13 more]; SLC6A20 [PMID 2430951, 2477373, 2559024, 2838329, 8798450, 8918259 and 9 more]; SLC7A6 [PMID 2430951, 2477373, 2559024, 2838329, 8798450, 8918259 and 9 more].
- HCN4 catalyses a step that precedes the step catalysed by SCN5A, SCNN1A, SCNN1B, SCNN1D, SCNN1G, SLC12A3, SLC12A6, SLC1A1, SLC38A4, SLC3A2, SLC6A20, SLC7A6, SLC7A7, SNTA1, SNTB1, SNTB2; SLC12A1 [PMID 7629105, 8640224, 9023774, 9230439, 9355073, 9452476 and 55 more].
- Each of SCN5A, SCNN1A, SCNN1B, SCNN1D, SCNN1G catalyses a step that precedes the step catalysed by ATP1A1, ATP1A2, ATP1A3, ATP1A4, ATP1B1, ATP1B2, ATP1B3, FXYD2 [PMID 1309946, 1325650, 2430951, 2477373, 2559024, 2838329 and 51 more]; HCN4.
- SLC12A1 catalyses a step that precedes the step catalysed by ATP1A1, ATP1A2, ATP1A3, ATP1A4, ATP1B1, ATP1B2, ATP1B3 [PMID 2430951, 2477373, 2559024, 2838329, 7629105, 8640224 and 15 more]; CLCNKA [PMID 1315307, 1321750, 1379744, 1664410, 1849271, 2155780 and 49 more]; CLIC2; FXYD2 [PMID 2430951, 2477373, 2559024, 2838329, 7629105, 8640224 and 9 more]; HCN4 [PMID 7629105, 8640224, 9023774, 9230439, 9452476, 9831708 and 53 more]; SLC12A6 [PMID 7629105, 8640224, 8663127, 10187864, 10347194, 10600773 and 7 more].
- SLC12A3 catalyses a step that precedes the step catalysed by ATP1A1, ATP1A2, ATP1A3, ATP1A4, ATP1B1, ATP1B2, ATP1B3 [PMID 2430951, 2477373, 2559024, 2838329, 8528245, 8670281 and 14 more]; CLCNKA [PMID 1315307, 1321750, 1379744, 1664410, 1849271, 2155780 and 49 more]; CLIC2, HCN4; FXYD2 [PMID 2430951, 2477373, 2559024, 2838329, 8528245, 8798450 and 9 more]; SLC12A6 [PMID 8528245, 8663127, 8670281, 8812482, 10187864, 10347194 and 7 more].
- SLC12A6 catalyses a step that precedes the step catalysed by ATP1A1, ATP1A2, ATP1A3, ATP1A4, ATP1B1, ATP1B2, ATP1B3 [PMID 2430951, 2477373, 2559024, 2838329, 8663127, 8798450 and 19 more]; FXYD2 [PMID 2430951, 2477373, 2559024, 2838329, 8663127, 8798450 and 12 more]; HCN4; SLC12A1 [PMID 7629105, 8640224, 8663127, 9355073, 9585600, 10187864 and 8 more]; SLC12A3 [PMID 8528245, 8663127, 8670281, 8812482, 10187864, 10347194 and 8 more]; SLC6A20 [PMID 8663127, 10187864, 10347194, 10600773, 12657561, 12739168 and 6 more].
- SLC1A1 catalyses a step that precedes the step catalysed by ATP1A1, ATP1A2, ATP1A3, ATP1A4, ATP1B1, ATP1B2, ATP1B3 [PMID 2430951, 2477373, 2559024, 2838329, 7521911, 7791878 and 19 more]; FXYD2 [PMID 2430951, 2477373, 2559024, 2838329, 7521911, 7791878 and 15 more]; HCN4.
- SLC38A4 catalyses a step that precedes the step catalysed by ATP1A1, ATP1A2, ATP1A3, ATP1A4, ATP1B1, ATP1B2, ATP1B3 [PMID 1348489, 1376926, 7534987, 8833915, 8954799, 9159180 and 12 more]; FXYD2, HCN4.
- SLC3A2 catalyses a step that precedes the step catalysed by ATP1A1, ATP1A2, ATP1A3, ATP1A4, ATP1B1, ATP1B2, ATP1B3 [PMID 1348489, 1376926, 2430951, 2477373, 2559024, 2838329 and 27 more]; FXYD2 [PMID 2430951, 2477373, 2559024, 2838329, 8798450, 8918259 and 9 more]; HCN4.
- SLC6A20 catalyses a step that precedes the step catalysed by ATP1A1, ATP1A2, ATP1A3, ATP1A4, ATP1B1, ATP1B2, ATP1B3 [PMID 2430951, 2477373, 2559024, 2838329, 8798450, 8833915 and 15 more]; CLCNKA, CLIC2, HCN4; FXYD2 [PMID 2430951, 2477373, 2559024, 2838329, 8798450, 8918259 and 8 more]; SLC12A6 [PMID 8663127, 10187864, 10347194, 10600773, 12657561, 12739168 and 6 more].
- SLC7A6 catalyses a step that precedes the step catalysed by ATP1A1, ATP1A2, ATP1A3, ATP1A4, ATP1B1, ATP1B2, ATP1B3 [PMID 2430951, 2477373, 2559024, 2838329, 8798450, 8833915 and 16 more]; FXYD2 [PMID 2430951, 2477373, 2559024, 2838329, 8798450, 8918259 and 9 more]; HCN4.
- SLC7A7 catalyses a step that precedes the step catalysed by ATP1A1, ATP1A2, ATP1A3, ATP1A4, ATP1B1, ATP1B2, ATP1B3 [PMID 2430951, 2477373, 2559024, 2838329, 8798450, 8833915 and 15 more]; FXYD2 [PMID 2430951, 2477373, 2559024, 2838329, 8798450, 8918259 and 9 more]; HCN4.
- Each of SNTA1, SNTB1, SNTB2 catalyses a step that precedes the step catalysed by ATP1A1, ATP1A2, ATP1A3, ATP1A4, ATP1B1, ATP1B2, ATP1B3, FXYD2, HCN4.
- Each of ATP1A1, ATP1A2, ATP1A3, ATP1A4, ATP1B1, ATP1B2, ATP1B3 controls transport of the chemical sodium(1+) [PMID 2430951, 2477373, 2559024, 2838329, 8798450, 8918259 and 7 more]; potassium(1+) [PMID 2430951, 2477373, 2559024, 2838329, 8798450, 8833915 and 10 more].
- CLCNKA controls transport of the chemical chloride [PMID 1315307, 1321750, 1379744, 1664410, 1849271, 2155780 and 47 more].
- CLIC2 controls transport of the chemical chloride.
- FXYD2 controls transport of the chemical potassium(1+), sodium(1+) [PMID 2430951, 2477373, 2559024, 2838329, 8798450, 8918259 and 7 more].
- HCN4 controls transport of the chemical sodium(1+); potassium(1+) [PMID 9023774, 9230439, 9452476, 9831708, 10025409, 10219239 and 51 more].
- Each of SCN5A, SCNN1A, SCNN1B, SCNN1D, SCNN1G controls transport of the chemical sodium(1+) [PMID 1309946, 1325650, 7720699, 8626462, 8987816, 9037075 and 38 more].
- SLC12A1 controls transport of the chemical chloride, potassium(1+) [PMID 7629105, 8640224, 10617769, 12657561, 12739168]; sodium(1+) [PMID 7629105, 8640224].
- SLC12A3 controls transport of the chemical chloride [PMID 8528245, 8670281, 8812482, 12739168]; sodium(1+) [PMID 8528245, 8812482].
- SLC12A6 controls transport of the chemical chloride, potassium(1+) [PMID 8663127, 10187864, 10347194, 10600773, 12106695, 12368912 and 3 more].
- SLC14A2 controls transport of the chemical urea [PMID 2490366, 7989337, 8063771, 8559252, 8647271, 8806637 and 14 more].
- SLC1A1 controls transport of the chemical L-alpha-amino acid; sodium(1+) [PMID 7521911, 7791878, 7859077, 7914198, 9108121, 11242046 and 2 more].
- SLC22A2 controls transport of the chemical organic cation.
- SLC22A6 controls transport of the chemical cyclothiazide, organic anion.
- SLC38A4 controls transport of the chemical L-alpha-amino acid, sodium(1+).
- Each of SLC3A1, SLC7A9 controls transport of the chemical L-cysteine.
- SLC3A2 controls transport of the chemical L-alpha-amino acid, amino acid; sodium(1+) [PMID 9878049, 10903140].
- SLC4A1 controls transport of the chemical hydrogencarbonate [PMID 2594752, 3015590, 7506871, 7530501, 7683425, 7923606 and 11 more].
- SLC6A20 controls transport of the chemical chloride [PMID 15632147, 18195088, 18400692, 19184091, 19657969]; proline; sodium(1+) [PMID 15632147].
- Each of SLC7A5, SLC7A8 controls transport of the chemical amino acid.
- Each of SLC7A6, SLC7A7 controls transport of the chemical L-alpha-amino acid; sodium(1+) [PMID 9878049, 10903140].
- Each of SNTA1, SNTB1, SNTB2 controls transport of the chemical sodium(1+).
- Found in complexes with one another: ATP1A1, ATP1A2, ATP1A3, ATP1A4, ATP1B1, ATP1B2, ATP1B3, FXYD2 [PMID 14681455, 18075585, 19542013, 21228272, 25772291, 35803952 and 1 more].
- Found in complexes with one another: SLC3A2, SLC7A5 [PMID 9751058, 14681455, 30867591, 33758168].
- Found in complexes with one another: SLC3A2, SLC7A6 [PMID 10903140, 11311135, 14681455, 23940088, 36830670].
- Found in complexes with one another: SLC3A2, SLC7A7 [PMID 9878049, 11311135, 14681455, 23940088, 36830670].
- Found in complexes with one another: SLC3A2, SLC7A8 [PMID 11507094, 14681455, 33758168, 36310334].
- Found in complexes with one another: SCNN1A, SCNN1B, SCNN1D, SCNN1G [PMID 7499195, 12136275, 14681455, 15821171, 16423824, 21775436 and 1 more].
- Found in complexes with one another: SLC3A1, SLC7A9 [PMID 14681455, 32494597, 32817565].

Genes (36): ATP1A1, ATP1A2, ATP1A3, ATP1A4, ATP1B1, ATP1B2, ATP1B3, CLCNKA, CLIC2, FXYD2, HCN4, SCN5A, SCNN1A, SCNN1B, SCNN1D, SCNN1G, SLC12A1, SLC12A3, SLC12A6, SLC14A2, SLC1A1, SLC22A2, SLC22A6, SLC38A4, SLC3A1, SLC3A2, SLC4A1, SLC6A20, SLC7A5, SLC7A6, SLC7A7, SLC7A8, SLC7A9, SNTA1, SNTB1, SNTB2
Small molecules (12): L-alpha-amino acid; L-cysteine; amino acid; chloride; cyclothiazide; hydrogencarbonate; organic anion; organic cation; potassium(1+); proline; sodium(1+); urea

Pathway: Cyclothiazide Action Pathway